Ortholog: MFS transporter, SP family, solute carrier family 2 (facilitated glucose transporter), member 11
KEGG ortholog K08148
Symbol: SLC2A11, GLUT11

Functional classification:
KEGG Orthology (KO) > Brite Hierarchies > Protein families: signaling and cellular processes > Transporters
Transporters > Solute carrier family (SLC) > SLC2: Facilitative GLUT transporter
Transporters > Major facilitator superfamily (MFS) > Sugar transporters > Sugar porter (SP) family

Genes in model organisms:
Homo sapiens (human): SLC2A11
Danio rerio (zebrafish): 100331510, slc2a11a, slc2a11b

Cross-references:
GO: 0005351
TC: 2.A.1.1.44

References:
Scheepers A et al. Characterization of the human SLC2A11 (GLUT11) gene: alternative promoter usage, function, expression, and subcellular distribution of three isoforms, and lack of mouse orthologue. Mol Membr Biol 22:339-51 (2005) doi:10.1080/09687860500166143
Zhao FQ and Keating AF. Functional properties and genomics of glucose transporters. Curr Genomics 8:113-28 (2007) doi:10.2174/138920207780368187
